Hif1a: innate immunity interactions
Curated in InnateDB. Organism: Mus musculus.

- Complex of 3 interactors (physical association; Cyp2s1 dna). electrophoretic mobility supershift assay, hepatoma cell line, PMID 17277313
- Hif1a interacts with Clu (physical association; Clu dna). chromatin immunoprecipitation assay, epithelial cell, prostate adenocarcinoma cell line, PMID 24599003
- Hif1a interacts with Lgals3 (transcriptional regulation). chromatin immunoprecipitation assay, fibroblast, embryonic fibroblast cell line, PMID 17592963
- Hif1a interacts with Nos2 (physical association; Nos2 dna). chromatin immunoprecipitation assay, dendritic cell, PMID 21685248
- Hif1a interacts with Ptgs2 (physical association; Ptgs2 dna). chromatin immunoprecipitation assay, dendritic cell, PMID 21685248
- Rela interacts with Hif1a (physical association; Hif1a dna). chromatin immunoprecipitation assay, macrophage, bone marrow, PMID 23932714